Activation, PPARα leads to Increase, Fatty acid beta-oxidation
Key event relationship 3675, AOP-Wiki
Upstream event: Activation, PPARα
Downstream event: Increase, Fatty acid beta-oxidation

Part of:
- Peroxisome proliferator-activated receptor alpha activation leading to early life stage mortality via reduced adenosine triphosphate (AOP 612)
- Peroxisome proliferator-activated receptor alpha activation leading to early life stage mortality via increased reactive oxygen species production (AOP 613)